Candidate Homo sapiens genes, from OCR of the figure and alias matching: USP18, SOCS3, PRMT1, TYK2, IFNAR1, IFNAR2, JAK1

Caption: Type I and III IFNs bind to distinct, heterodimeric cell surface receptors, but then activate a similar intracellular signaling pathway involving recruitment and activation of the Janus kinases, JAK1 and TYK2, phosphorylation of STAT1 and STAT2, and the formation of the heterotrimeric transcription factor complex, IFN-stimulated gene factor-3 (ISGF3) comprising phosphorylated STAT1 and STAT2 and IRF9. ISGF3 migrates into the nucleus and induces the transcription of hundreds of ISGs by binding to the IFN-stimulated response element (ISRE) in ISG promoters. HCV core and NS5A associate with STAT1, suppressing its phosphorylation and/or nuclear translocation. Core can also induce SOCS3 expression, which negatively regulates JAK. HCV-induced endoplasmic reticulum stress up-regulates expression of protein phosphatase 2A (PP2A), which inhibits the transcriptional activity of STAT1 by suppressing protein arginine methyltransferase 1 (PRMT1), thereby promoting STAT1 hypomethylation and STAT1 association with the protein inhibitor of activated STAT1 (PIAS1). Up-regulation of ubiquitin-like specific protease 18 (USP18) in HCV infection also attenuates JAK-STAT signaling at the receptor level through direct binding to IFNAR2.
Paper: Innate Immune Responses in Hepatitis C Virus Infection. Kui Li, et al. Semin Immunopathol. ;35(1):53-72. PMC3732459, F3
Pathway figure: Innate Immune Responses in Hepatitis C Virus Infection
